COL11A2: pathway-derived functional interactions
Reactome functional interaction network. Organism: Homo sapiens.

COL11A2 acts on [catalysis, same complex] FYN.
COL11A2 is acted on by [activation, catalysis] PCOLCE.
COL11A2 is acted on by [activation] PCOLCE2.
COL11A2 is acted on by [catalysis, same complex, shared input] PTK2, PTK2B.
COL11A2 is acted on by [catalysis] ADAMTS14, ADAMTS2, ADAMTS3, BMP1, CRTAP, P3H1, PPIB, TLL1.
COL11A2 is acted on by [expression control] KCNH2.
COL11A2 is functionally linked, without direction, to [same complex, shared input] ACTB, ACTBL2, ACTG1, ACTN1, ACTN2, ACTN4, CAV1, COL11A1, COL2A1, DMBT1, FLNA, FLNB, ITGA1, ITGA10, ITGA11, ITGA2, ITGA2B, ITGA3, ITGA4, ITGA5, ITGA6, ITGA7, ITGA8, ITGA9, ITGAD, ITGAE, ITGAL, ITGAM, ITGAV, ITGAX, ITGB1, ITGB2, ITGB4, ITGB5, ITGB6, ITGB7, ITGB8, ITGBL1, SERPINH1, VCL.
COL11A2 is functionally linked, without direction, to [same complex] FN1, LAMA1, LAMA2, LAMA3, LAMA4, LAMA5, LAMB1, LAMB2, LAMB3, LAMB4, LAMC1, LAMC2, LAMC3, NTN4.
COL11A2 is functionally linked, without direction, to [shared input] LIMS1, PARVA, PARVB.